Dezocine Action Pathway
Source: PathBank, through Pathway Commons. Organism: Homo sapiens.
Genes (36): ABCC8, ALG10B, ATP1A1, ATP1A2, ATP1A3, ATP1A4, ATP1B1, ATP1B2, ATP1B3, CACNA1A, CACNA1C, CACNA1G, CACNA1H, CACNA2D2, CACNB1, CHRNA4, CHRNB2, FXYD2, GRIN1, GRIN2A, GRIN3A, KCND2, KCNE2, KCNH2, KCNIP2, KCNQ2, KCNQ3, KCNQ4, KCNQ5, ORAI1, SCN10A, SCN1B, SCN5A, SNTA1, SNTB1, SNTB2
Small molecules (3): calcium(2+); potassium(1+); sodium(1+)
Pathway Commons derived these pairs by rule from the database's reactions. Any PMIDs belong to those reactions, and may not test the pair.

Relations between its molecules:
Each of ABCC8, KCND2, KCNE2, KCNH2, KCNIP2 catalyses a step that precedes the step catalysed by ATP1A1, ATP1A2, ATP1A3, ATP1A4, ATP1B1, ATP1B2, ATP1B3, FXYD2 [PMID 2430951, 2477373, 2559024, 2838329, 8798450, 8918259 and 64 more].
ALG10B catalyses a step that precedes the step catalysed by ATP1A1, ATP1A2, ATP1A3, ATP1A4, ATP1B1, ATP1B2, ATP1B3, FXYD2.
Each of ATP1A1, ATP1A2, ATP1A3, ATP1A4, ATP1B1, ATP1B2, ATP1B3, FXYD2 catalyses a step that precedes the step catalysed by CHRNA4, CHRNB2, SCN10A, SCN1B, SCN5A [PMID 1309946, 1325650, 2430951, 2477373, 2559024, 2838329 and 51 more]; SNTA1, SNTB1, SNTB2.
Each of CHRNA4, CHRNB2 catalyses a step that precedes the step catalysed by ATP1A1, ATP1A2, ATP1A3, ATP1A4, ATP1B1, ATP1B2, ATP1B3, FXYD2 [PMID 1309946, 1325650, 2430951, 2477373, 2559024, 2838329 and 51 more].
Each of ABCC8, KCND2, KCNE2, KCNH2, KCNIP2 controls transport of the chemical potassium(1+) [PMID 9023774, 9230439, 9452476, 9831708, 10025409, 10219239 and 51 more].
ALG10B controls transport of the chemical potassium(1+).
Each of CACNA1A, CACNB1, GRIN1, GRIN2A, ORAI1 controls transport of the chemical calcium(2+) [PMID 1309948, 2457808, 2844759, 5961668, 6218823, 8107964 and 49 more].
Each of CACNA1C, CACNA2D2 controls transport of the chemical calcium(2+) [PMID 1309948, 2457808, 2844759, 5961668, 6218823, 7641683 and 63 more].
Each of CACNA1G, CACNA1H, GRIN3A, KCNQ2, KCNQ3, KCNQ4, KCNQ5 controls transport of the chemical calcium(2+).
Each of CHRNA4, CHRNB2 controls transport of the chemical sodium(1+) [PMID 1309946, 1325650, 7720699, 8626462, 8987816, 9037075 and 38 more]; potassium(1+); calcium(2+) [PMID 1309948, 2457808, 2844759, 5961668, 6218823, 8107964 and 49 more].
Each of SCN10A, SCN1B, SCN5A controls transport of the chemical sodium(1+) [PMID 1309946, 1325650, 7720699, 8626462, 8987816, 9037075 and 38 more].
Each of SNTA1, SNTB1, SNTB2 controls transport of the chemical sodium(1+).
Found in complexes with one another: ATP1A1, ATP1A2, ATP1A3, ATP1A4, ATP1B1, ATP1B2, ATP1B3, FXYD2 [PMID 14681455, 18075585, 19542013, 21228272, 25772291, 35803952 and 1 more].
Found in complexes with one another: CACNA1A, CACNA2D2, CACNB1.
Found in complexes with one another: GRIN1, GRIN2A, GRIN3A [PMID 14681455, 18184566, 19793963, 22246434, 24386575, 25556790 and 1 more].
Found in complexes with one another: CHRNA4, CHRNB2 [PMID 12202488].
Found in complexes with one another: KCND2, KCNIP2 [PMID 11747815, 14681455].
Found in complexes with one another: SCN10A, SCN1B.